Organism: Homo sapiens
Source: CellChatDB v2

Ligand -> receptor pairs (+ joins subunits):
PTH -> PTH1R (secreted signaling; KEGG: hsa04080)
PTH -> PTH2R (secreted signaling; KEGG: hsa04080)
PTH2 -> PTH1R (secreted signaling; KEGG: hsa04080)
PTH2 -> PTH2R (secreted signaling; KEGG: hsa04080)
PTHLH -> PTH1R (secreted signaling; PMID 29577935)

Ligand-side genes: PTH (Parathyroid hormone); PTH2 (Tuberoinfundibular peptide of 39 residues); PTHLH (Parathyroid hormone-related protein)
Receptor genes: PTH1R (Parathyroid hormone/parathyroid hormone-related peptide receptor); PTH2R (Parathyroid hormone 2 receptor)

Signalling family: PTH signalling